Curated chemical-gene interactions, Comparative Toxicogenomics Database
Organism: Rattus norvegicus

The compound metabolite results in decreased activity of protein:
- Hmgcr (PMID 12809954)

Effects on cell and tissue processes:
- the compound results in increased lipid homeostasis, in Plasma (PMID 12809954)
- [the compound results in increased lipid homeostasis] which results in decreased abundance of Cholesterol, in Plasma (PMID 12809954)
- [the compound results in increased lipid homeostasis] which results in decreased abundance of Triglycerides, in Plasma (PMID 12809954)
- the compound results in decreased positive regulation of fatty acid biosynthetic process, in Liver (PMID 12809954)
- the compound results in decreased sterol biosynthetic process, in Liver (PMID 12809954)
- the compound inhibits the reaction [tyloxapol results in increased triglyceride mobilization], in Serum (PMID 12809954)
- the compound inhibits the reaction [[tyloxapol results in increased triglyceride mobilization] which results in increased abundance of Triglycerides], in Serum (PMID 12809954)
- the compound inhibits the reaction [tyloxapol results in increased very-low-density lipoprotein particle assembly], in Serum (PMID 12809954)
- the compound inhibits the reaction [[tyloxapol results in increased very-low-density lipoprotein particle assembly] which results in increased abundance of Cholesterol, VLDL], in Serum (PMID 12809954)

Compound: 4-(1-(4-tert-butylphenyl)-2-oxo-4-pyrrolidinyl)methoxybenzoic acid (MeSH C482648)
